# The Bacterial Cable Electron Conduction (BEC) Family (TC 5.B.15)

Transporter Classification Database family. Class 5: Transmembrane Electron Carriers; subclass 5.B: Transmembrane 1-electron transfer carriers.

The Bacterial Cable Electron Conduction (BCEC) Family 'Electric cables' are involved in bioenergetic processes of living cells (Ptushenko 2020). Microbial electric currents can occur over centimeter distances, and these electric currents couple spatially separated biogeochemical processes in marine sediment (Nielsen et al. 2010). This new group of bacteria, allowing electric currents to flow over macroscopic distances has been called cable bacteria. Nanowires and conductive structures of cable bacteria serve to solve a special problem of membrane bioenergetics: they connect two redox half-reactions. Unlike membrane 'cables', their function is electron transfer in the course of oxidative phosphorylation for the generation of membrane energy. The protein nature of these cables (at least of some of them) has been suggested as has the involvement of PilA. No protein wires for long-distance electron transport had been previously known in living systems (Ptushenko 2020).